Transcriptome and Proteome Dynamics of a Light-Dark Synchronized Bacterial Cell Cycle
Transcriptome and Proteome Dynamics of a Light-Dark Synchronized Bacterial Cell Cycle. Jacob R. Waldbauer, et al. PLoS One. 2012;7(8):e43432. PMC3430701, F5

The Calvin cycle-pentose phosphate superpathway of carbon metabolism in Prochlorococcus. For each gene, the mRNA and protein timecourse data (and sinusoidal fits to them) are shown. The values of the phase and amplitude of oscillations at both expression levels are given in . Genes for which timecourses are not shown were either not detected in the proteome or not measurably oscillating in our experiment; note that cbbA, glpX and tktA catalyze multiple reactions. The Calvin cycle consumes CO2 and trades reducing power for fixed carbon, while the pentose phosphate pathway does the reverse; reactions in the shared intersection reverse direction depending on the net metabolic flux. The Calvin cycle is the dominant pathway in the light period, when photosynthesis supplies NADPH for carbon fixation. Calvin cycle genes peak near dawn at the mRNA level, and near midday at the protein level. The pentose phosphate pathway is dominant at night, when stores of carbon fixed during the day are respired. Transcripts of pentose phosphate pathway genes peak in the late afternoon, and their proteins after sunset. Genes of the shared intersection show cycling parameters akin to those of the Calvin cycle. For all genes of this superpathway, however, the amplitudes of protein abundance oscillation are much smaller than those of the corresponding mRNA, implying that this redirection of the net flow in this superpathway between light and dark periods is controlled by small changes in protein abundance and posttranslational regulation. Pathway schematic redrawn after .

Candidate Homo sapiens genes, from OCR of the figure and alias matching: RPE, WDTC1, FBP1, SDHD, PGLS, PRKG1, RPIA, RASA1
